Gene cluster studied by experiment.
Organism: Bacteroides thetaiotaomicron
Genome: AE015928.1, 6116237-6126321
Loci: BT_4667-BT_4672
Evidence: gene deletion mutant and growth assay
PMID: 16968696

Genes in order:

BT_4667, 1-2448 (-): CAZyme, GH2
BT_4668, 2459-3520 (-): CAZyme, GH53
BT_4669, 3531-5243 (-)
BT_4670, 5255-6829 (-): transporter, TC 8.A.46.1.1
BT_4671, 6880-9858 (-): transporter, TC 1.B.14.6.1
BT_4672, 9861-10085 (-)

Name of this entry: lactose,host glycan degradation locus of Bacteroides thetaiotaomicron (PUL0360).